xanthoceraside
Rattus norvegicus, Comparative Toxicogenomics Database, MeSH C548611

Interactions in context:
- xanthoceraside inhibits the reaction [Streptozocin results in decreased phosphorylation of CREB1 protein] (PMID 23562514)
- xanthoceraside inhibits the reaction [Streptozocin results in decreased expression of IGF1R protein] (PMID 23562514)
- xanthoceraside inhibits the reaction [Streptozocin results in decreased expression of INSR protein] (PMID 23562514)
- xanthoceraside inhibits the reaction [Streptozocin results in decreased phosphorylation of MAPK1 protein] (PMID 23562514)
- xanthoceraside inhibits the reaction [Streptozocin results in decreased phosphorylation of MAPK3 protein] (PMID 23562514)
- xanthoceraside inhibits the reaction [Streptozocin results in decreased expression of RAF1 protein] (PMID 23562514)
